iECO111_1330: Glutamate Metabolism
Organism: Escherichia coli O111:H- str. 11128
6 reactions and 10 genes.

1. Glutaminase (GLUNpp), EC 6.3.5.2, 4.3.3.6, 6.3.5.5, 1.4.7.1, 6.3.5.4, 3.5.1.2, 6.3.4.2, 1.4.1.13, 3.5.1.38
   L-Glutamine + H2O => L-Glutamate + Ammonium  (periplasm)
   Genes: ansB

2. Glutamate Decarboxylase (GLUDC), EC 4.1.1.15
   L-Glutamate + H+ => 4-Aminobutanoate + CO2  (cytosol)
   Genes: gadB

3. Glutamate dehydrogenase (NADP) (GLUDy), EC 1.4.1.13, 1.4.1.3, 1.4.1.4
   L-Glutamate + H2O + NADP+ <=> 2-Oxoglutarate + H+ + NADPH + Ammonium  (cytosol)
   Genes: gdhA

4. Glutamate synthase (NADPH) (GLUSy), EC 1.4.1.13
   2-Oxoglutarate + L-Glutamine + H+ + NADPH => 2 L-Glutamate + NADP+  (cytosol)
   Genes: gltB and gltD

5. Glutamine synthetase (GLNS), EC 6.3.1.2
   ATP + L-Glutamate + Ammonium => ADP + L-Glutamine + H+ + Phosphate  (cytosol)
   Genes: glnA or puuA

6. Glutaminase (GLUN), EC 6.3.5.2, 4.3.3.6, 6.3.5.5, 1.4.7.1, 6.3.5.4, 3.5.1.2, 6.3.4.2, 1.4.1.13, 3.5.1.38
   L-Glutamine + H2O => L-Glutamate + Ammonium  (cytosol)
   Genes: pabB or ybaS or yneH

Genes: gadB, gdhA, pabB, ybaS, yneH, ansB, glnA, puuA, gltB, gltD